Tacc2 (MGI:MGI:1928899)
Organism: Mus musculus
Type: Gene Ontology causal activity model

Annotated activities:
- Tacc2 acts causally upstream of or within regulation of microtubule-based process [mutant phenotype: PMID 17920017]
- Tacc2 acts causally upstream of or within neurogenesis [mutant phenotype: PMID 17920017]
- Tacc2 acts causally upstream of or within microtubule cytoskeleton organization [mutant phenotype: PMID 17920017]
- Tacc2 acts causally upstream of or within astral microtubule organization [direct assay: PMID 17920017]
- Tacc2 acts causally upstream of or within cerebral cortex development [mutant phenotype: PMID 17920017]
- Tacc2 acts causally upstream of or within cell population proliferation (acts on population of neural stem cell) [mutant phenotype: PMID 17920017]
- Tacc2 acts causally upstream of or within interkinetic nuclear migration [mutant phenotype: PMID 17920017]
- Tacc2 has nuclear receptor binding [sequence orthology: PMID 15207008]
- Tacc2 has protein domain specific binding; input Cep120 [physical interaction: PMID 17920017]